Curated chemical-gene interactions, Comparative Toxicogenomics Database
Organism: Chrysemys picta

Interactions in context:
- the compound inhibits the reaction [[6-fluorotestosterone co-treated with Norgestrel] binds to and results in increased activity of AR protein] (PMID 33049310)
- the compound binds to and results in increased activity of ESR1 protein (PMID 33049310)

Compound: butylbenzyl phthalate (MeSH C027561)
